L-phenylalanine degradation in Streptomyces coelicolor (strain ATCC BAA-471 / A3(2) / M145)

Class: Amino-acid degradation

Sub-pathway: acetoacetate and fumarate from L-phenylalanine
Step 3 of 6: 4-hydroxyphenylpyruvate dioxygenase, gene hpd (SCO2927), UniProt Q9S2F4, EC 1.13.11.27
  3-(4-hydroxyphenyl)pyruvate + O2 = homogentisate + CO2 [RHEA:16189]
  Cofactors: Fe cation
Step 4 of 6: Homogentisate 1,2-dioxygenase, gene hmgA (SCO1715), UniProt Q9S2B5, EC 1.13.11.5
  homogentisate + O2 = 4-maleylacetoacetate + H(+) [RHEA:15449]
  Cofactors: Fe cation
  Evidence for the pathway: by sequence model
